Compound: Leptophos
KEGG compound C19003

Properties
- Formula: C13H10BrCl2O3PS
- Exact mass: 425.8649
- Mol weight: 428.06

Classification
- Pesticides > Obsolete pesticides > Insecticides > Organophosphorus insecticides

Cross-references
- CAS: 21609-90-5
- PubChem: 124489675
- ChEBI: 82137
